Data on one enzyme class from the literature (BRENDA)
Reaction: L-isoleucine + 2-oxoglutarate + O2 = 31-hydroxy-L-isoleucine + succinate + CO2

Smirnov, S.; Sokolov, P.; Kotlyarova, V.; Samsonova, N.; Kodera, T.; Sugiyama, M.; Torii, T.; Hibi, M.; Shimizu, S.; Yokozeki, K.; Ogawa, J. A novel L-isoleucine-4'-dioxygenase and L-isoleucine dihydroxylation cascade in Pantoea ananatis (2013), MicrobiologyOpen, 2, 471-481 .
Organisms: Pantoea ananatis, Pantoea ananatis AJ13355
Natural substrates and products: L-isoleucine + 2-oxoglutarate + O2 => (3S)-3'-hydroxy-L-isoleucine + succinate + CO2 [Pantoea ananatis, Pantoea ananatis AJ13355]
Substrates and products: L-isoleucine + 2-oxoglutarate + O2 -> 31-hydroxy-L-isoleucine + succinate + CO2 [Pantoea ananatis, Pantoea ananatis AJ13355]; L-methionine + 2-oxoglutarate + O2 -> L-methionine sulfoxide + succinate + CO2 (low activity) [Pantoea ananatis, Pantoea ananatis AJ13355]; L-valine + 2-oxoglutarate + O2 -> 4-hydroxy-L-valine + succinate + CO2 (low activity) [Pantoea ananatis, Pantoea ananatis AJ13355]
Metals and ions: Fe2+ (required) [Pantoea ananatis]
Function: physiological function (enzymes HilA and HilB catalyze the consecutive hydroxylation of L-isoleucine at the C-31 and C-4 positions, respectively, to synthesize L-31,4-dihydroxyisoleucine) [Pantoea ananatis]
Storage: -70°C [Pantoea ananatis]
Cloning: expressed in Escherichia coli BL21(DE3) cells [Pantoea ananatis]; expression in Escherichia coli [Pantoea ananatis]
Purification: Superdex 200 HR 10/30A column [Pantoea ananatis]

Enzyme: EC 1.14.11.74: L-isoleucine 31-dioxygenase.
Class: Oxidoreductases > Acting on paired donors, with incorporation or reduction of molecular oxygen > With 2-oxoglutarate as one donor, and incorporation of one atom of oxygen into each donor
Synonyms: HilA, L-isoleucine 4'-dioxygenase
Smirnov 2013, Names used: HilA [Pantoea ananatis]